# mmu-miR-1192

Organism: Mus musculus
Source: miRTarBase
Content: experimentally tested microRNA to target interactions; genes are those of the organism named

Repressed targets with strong evidence (1):
- Atg12 (autophagy related 12): Luciferase reporter assay, Western blotting, qRT-PCR (site GUUUUGGUUUUUUUGUUUUGUUU); PMID 34608496

Weak evidence from HITS-CLIP, PMID 19536157 (1):
Tedc1

Weak evidence from HITS-CLIP, PMID 21258322 (58):
- 9330159F19Rik (RIKEN cDNA 9330159F19 gene)
- Acer1 (alkaline ceramidase 1)
- Ado (2-aminoethanethiol dioxygenase)
- Adora2a (adenosine A2a receptor)
- Adra2b (adrenergic receptor, alpha 2b)
- Ajuba (ajuba LIM protein)
- Ccl9 (C-C motif chemokine ligand 9)
- Cdk7 (cyclin dependent kinase 7)
- Cflar (CASP8 and FADD-like apoptosis regulator)
- Dcaf17 (DDB1 and CUL4 associated factor 17)
- Denr (density-regulated protein)
- Ecm2 (extracellular matrix protein 2, female organ and adipocyte specific)
- Faf1 (Fas-associated factor 1)
- Fam227a (family with sequence similarity 227, member A)
- Fbxo42 (F-box protein 42)
- Fgfr1 (fibroblast growth factor receptor 1)
- Fubp3 (far upstream element (FUSE) binding protein 3)
- Glrx2 (glutaredoxin 2)
- Gmeb1 (glucocorticoid modulatory element binding protein 1)
- Gucy2f (guanylate cyclase 2f)
- Hspa13 (heat shock protein family A (Hsp70) member 13)
- Hycc2 (hyccin PI4KA lipid kinase complex subunit 2)
- Kdm5a (lysine demethylase 5A)
- Knop1 (lysine rich nucleolar protein 1)
- Lnpk (lunapark, ER junction formation factor)
- Lrig2 (leucine-rich repeats and immunoglobulin-like domains 2)
- Lsm6 (LSM6 homolog, U6 small nuclear RNA and mRNA degradation associated)
- Ncam1 (neural cell adhesion molecule 1)
- Nlgn2 (neuroligin 2)
- Pex13 (peroxisomal biogenesis factor 13)
- Pla2g15 (phospholipase A2, group XV)
- Plaur (plasminogen activator, urokinase receptor)
- Plek (pleckstrin)
- Ppih (peptidyl prolyl isomerase H)
- Prkag2 (protein kinase, AMP-activated, gamma 2 non-catalytic subunit)
- Prrg4 (proline rich Gla (G-carboxyglutamic acid) 4 (transmembrane))
- Pycr1 (pyrroline-5-carboxylate reductase 1)
- Rbm34 (RNA binding motif protein 34)
- Rcan3 (regulator of calcineurin 3)
- Samd8 (sterile alpha motif domain containing 8)
- Satb1 (special AT-rich sequence binding protein 1)
- Scn7a (sodium channel, voltage-gated, type VII, alpha)
- Senp5 (SUMO/sentrin specific peptidase 5)
- Sertad3 (SERTA domain containing 3)
- Sgms2 (sphingomyelin synthase 2)
- Sgo2a (shugoshin 2A)
- Slc15a1 (solute carrier family 15 (oligopeptide transporter), member 1)
- Slc25a51 (solute carrier family 25, member 51)
- Slc35e1 (solute carrier family 35, member E1)
- Slc8b1 (solute carrier family 8 (sodium/lithium/calcium exchanger), member B1)
- Syt15 (synaptotagmin XV)
- Tars2 (threonyl-tRNA synthetase 2, mitochondrial (putative))
- Tfam (transcription factor A, mitochondrial)
- Wfdc12 (WAP four-disulfide core domain 12)
- Wipf2 (WAS/WASL interacting protein family, member 2)
- Xrcc2 (X-ray repair complementing 2)
- Zbtb21 (zinc finger and BTB domain containing 21)
- Zfp799 (zinc finger protein 799)

Weak evidence from HITS-CLIP, PMID 23142080 (6):
Ankrd29 Cdkn1b Cpeb3 Ogn Set Tmem41b

Weak evidence from HITS-CLIP, PMID 23597149 (1):
- Scamp1 (secretory carrier membrane protein 1)

Weak evidence from HITS-CLIP, PMID 25083871 (130):
Abraxas1, Adamts5, Alg6, Apol10b, Arfip1, Arhgef18, Arl8a, Bbx, Bend4, Bhmt2, Boc, Bri3bp, Calml3, Camsap2, Chl1, Chml, Cmtr2, Cnnm3, Cox15, Cul5, Cutal, Cxxc4, D630023F18Rik, Dcp2, Deptor,
Dusp10, E4f1, Edem3, Elavl1, Eno2, Ephb2, Erich5, Espnl, Extl1, Ezr, Foxp2, Fzd6, Gata1, Gm5148, Gm5464, Gmip, Gna13, Gpr107, Gpr12, Gpr183, Gsk3b, Gskip, Hapln1, Hdx, Hmgxb4,
Hnrnpul2, Hoxd12, Hykk, Ice2, Igsf3, Il17re, Ino80d, Kctd10, Kif1c, Kras, Krt222, Lpp, Lrrc40, Map4, Mau2, Med28, Mef2c, Megf10, Mllt3, Nacc2, Npr3, Nrxn3, Nup107, Onecut2, Onecut3,
P2ry1, Pcdhb17, Pfkl, Pgm3, Pgpep1, Plau, Plekhm3, Ppm1k, Prb1b, Preb, Ptprg, Ranbp3l, Rc3h2, Rhobtb1, Riok3, Rnf168, Rnf6, Rplp0, Rrad, Sall1, Scmh1, Scn3a, Sgsm2, Sh3bgrl, Sirt6,
Skint7, Slc10a4, Slc35f1, Slc8a1, Slco5a1, Slf2, Sod2, Srpk2, Supt16, Syn2, Tacc1, Tcf7, Tdrd1, Tgfb2, Tlk2, Ttll7, Ube4a, Ubn2, Ubtd2, Uri1, Usp54, Utp4, Vamp4, Wnt5a, Zfp106,
Zfp619, Zfp871, Zfp92, Zic1, Zmat1
